Organism: Homo sapiens
Source: CORUM
Cell line: Jurkat cells, L1210 cells
Purification: coimmunoprecipitation; western blot; Identification by mass spectrometry
Reference: PMID 34508625

Subunits (2):
- ABL1 (ABL proto-oncogene 1, non-receptor tyrosine kinase): Tyrosine-protein kinase ABL1
- ACTN2 (actinin alpha 2): Alpha-actinin-2

Complex: ABL1-ACTN2 complex
Functions: actin binding; alpha-actinin binding; protein tyrosine kinase binding
Disease: ABL1 is involved in T-cell acute lymphoblastic leukemia (T-ALL) (PMID: 34508625).
Drugs: The ABL1-specific inhibitor Nilotinib significantly reduced the leukemia cell migration of Jurkat and L1210 cells induced by CXCL12 in vitro and infiltration into spleen in vivo, indicating the possible application of Nilotinib in T-ALL treatment (PMID: 34508625).
